Curated chemical-gene interactions, Comparative Toxicogenomics Database
Organism: organism not stated

The compound affects the splicing of mRNA:
- SMN2 (PMID 21819082)

Compound: Tobramycin (MeSH D014031)
